Cephradine (USP)
KEGG drug D00264
Also called: Cefradine (JAN/INN); Anspor (TN); Velosef (TN)

Properties
- Formula: C16H19N3O4S
- Exact mass: 349.1096
- Mol weight: 349.41

Efficacy
- Antibacterial, Cell wall biosynthesis inhibitor

Targets
- penicillin binding protein

Pathways of the targets
- Peptidoglycan biosynthesis (ko00550)

Class
- Antibacterial
- DG01710  beta-Lactam antibiotic
- DG01714  Cephalosporin skeleton group
- DG01488  Cephem
- DG01774  First-generation cephalosporin

Classification
- Anatomical Therapeutic Chemical (ATC) classification > J ANTIINFECTIVES FOR SYSTEMIC USE > J01 ANTIBACTERIALS FOR SYSTEMIC USE > J01D OTHER BETA-LACTAM ANTIBACTERIALS > J01DB First-generation cephalosporins > J01DB09 Cefradine
- Drug groups > Antibacterial > DG01710  beta-Lactam antibiotic > DG01714  Cephalosporin skeleton group > DG01488  Cephem
- Drug groups > Antibacterial > DG01774  First-generation cephalosporin
- Antimicrobials > Antibacterials > Cell wall biosynthesis inhibitor, beta-lactam > First-generation cephalosporin
- Antimicrobials abbreviations > Antibacterials > Cell wall biosynthesis inhibitor, beta-lactam > First-generation cephalosporin

Comment
- Same as: C06897
- ATC code: J01DB09

Cross-references
- CAS: 38821-53-3
- PubChem: 7847330
- ChEBI: 3547
- LigandBox: D00264
- J-GLOBAL: J3.185B
